Causal activity model. Organism: Danio rerio.

1. activity of rbfox1 [mutant phenotype: PMID 38374212]
   is causally upstream of or within swimming behavior [mutant phenotype: PMID 38374212]
Other statements:
- molecular_function
- rbfox1
- swimming behavior

Gene products: rbfox1

Model: Swimming behavior enabled by rbfox1 Drer